Organism: Homo sapiens

Subunits
Nuclear RNA export factor 1 (NXF1, UniProt Q9UBU9). Involved in the nuclear export of mRNA species bearing retroviral constitutive transport elements (CTE) and in the export of mRNA from the nucleus to the cytoplasm (TAP/NFX1 pathway). The NXF1-NXT1 heterodimer is involved in the export of HSP70 mRNA in conjunction with ALYREF/THOC4 and THOC5 components of the TREX complex. ALYREF/THOC4-bound mRNA is thought to be transferred to the NXF1-NXT1 heterodimer for export.
RNA-binding protein 8A (RBM8A, UniProt Q9Y5S9). Core component of the splicing-dependent multiprotein exon junction complex (EJC) deposited at splice junctions on mRNAs. The EJC is a dynamic structure consisting of core proteins and several peripheral nuclear and cytoplasmic associated factors that join the complex only transiently either during EJC assembly or during subsequent mRNA metabolism. The EJC marks the position of the exon-exon junction in the mature mRNA for the gene expression machinery and the core components remain bound to spliced mRNAs throughout all stages of mRNA metabolism thereby influencing downstream processes including nuclear mRNA export, subcellular mRNA localization, translation efficiency and nonsense-mediated mRNA decay (NMD). The MAGOH-RBM8A heterodimer inhibits the ATPase activity of EIF4A3, thereby trapping the ATP-bound EJC core onto spliced mRNA in a stable conformation. The MAGOH-RBM8A heterodimer interacts with the EJC key regulator WIBG/PYM leading to EJC disassembly in the cytoplasm and translation enhancement of EJC-bearing spliced mRNAs by recruiting them to the ribosomal 48S preinitiation complex. Its removal from cytoplasmic mRNAs requires translation initiation from EJC-bearing spliced mRNAs. Associates preferentially with mRNAs produced by splicing. Does not interact with pre-mRNAs, introns, or mRNAs produced from intronless cDNAs. Associates with both nuclear mRNAs and newly exported cytoplasmic mRNAs. The MAGOH-RBM8A heterodimer is a component of the nonsense mediated decay (NMD) pathway. Involved in the splicing modulation of BCL2L1/Bcl-X (and probably other apoptotic genes); specifically inhibits formation of proapoptotic isoforms such as Bcl-X(S); the function is different from the established EJC assembly.
RNA-binding protein with serine-rich domain 1 (RNPS1, UniProt Q15287). Part of pre- and post-splicing multiprotein mRNP complexes. Auxiliary component of the splicing-dependent multiprotein exon junction complex (EJC) deposited at splice junction on mRNAs. The EJC is a dynamic structure consisting of core proteins and several peripheral nuclear and cytoplasmic associated factors that join the complex only transiently either during EJC assembly or during subsequent mRNA metabolism. Component of the ASAP and PSAP complexes which bind RNA in a sequence-independent manner and are proposed to be recruited to the EJC prior to or during the splicing process and to regulate specific excision of introns in specific transcription subsets. The ASAP complex can inhibit RNA processing during in vitro splicing reactions. The ASAP complex promotes apoptosis and is disassembled after induction of apoptosis. Enhances the formation of the ATP-dependent A complex of the spliceosome. Involved in both constitutive splicing and, in association with SRP54 and TRA2B/SFRS10, in distinctive modulation of alternative splicing in a substrate-dependent manner. Involved in the splicing modulation of BCL2L1/Bcl-X (and probably other apoptotic genes); specifically inhibits formation of proapoptotic isoforms such as Bcl-X(S); the activity is different from the established EJC assembly and function. Participates in mRNA 3'-end cleavage. Involved in UPF2-dependent nonsense-mediated decay (NMD) of mRNAs containing premature stop codons. Also mediates increase of mRNA abundance and translational efficiency. Binds spliced mRNA 20-25 nt upstream of exon-exon junctions.
Regulator of nonsense transcripts 1 (UPF1, UniProt Q92900), EC 3.6.4.-. RNA-dependent helicase and ATPase required for nonsense-mediated decay (NMD) of mRNAs containing premature stop codons. Is recruited to mRNAs upon translation termination and undergoes a cycle of phosphorylation and dephosphorylation; its phosphorylation appears to be a key step in NMD. Recruited by release factors to stalled ribosomes together with the SMG1C protein kinase complex to form the transient SURF (SMG1-UPF1-eRF1-eRF3) complex. In EJC-dependent NMD, the SURF complex associates with the exon junction complex (EJC) (located 50-55 or more nucleotides downstream from the termination codon) through UPF2 and allows the formation of an UPF1-UPF2-UPF3 surveillance complex which is believed to activate NMD. Phosphorylated UPF1 is recognized by EST1B/SMG5, SMG6 and SMG7 which are thought to provide a link to the mRNA degradation machinery involving exonucleolytic and endonucleolytic pathways, and to serve as adapters to protein phosphatase 2A (PP2A), thereby triggering UPF1 dephosphorylation and allowing the recycling of NMD factors. UPF1 can also activate NMD without UPF2 or UPF3, and in the absence of the NMD-enhancing downstream EJC indicative for alternative NMD pathways. Plays a role in replication-dependent histone mRNA degradation at the end of phase S; the function is independent of UPF2. For the recognition of premature termination codons (PTC) and initiation of NMD a competitive interaction between UPF1 and PABPC1 with the ribosome-bound release factors is proposed. The ATPase activity of UPF1 is required for disassembly of mRNPs undergoing NMD. Essential for embryonic viability.
Regulator of nonsense transcripts 2 (UPF2, UniProt Q9HAU5). Involved in nonsense-mediated decay (NMD) of mRNAs containing premature stop codons by associating with the nuclear exon junction complex (EJC). Recruited by UPF3B associated with the EJC core at the cytoplasmic side of the nuclear envelope and the subsequent formation of an UPF1-UPF2-UPF3 surveillance complex (including UPF1 bound to release factors at the stalled ribosome) is believed to activate NMD. In cooperation with UPF3B stimulates both ATPase and RNA helicase activities of UPF1. Binds spliced mRNA.
Regulator of nonsense transcripts 3A (UPF3A, UniProt Q9H1J1). Involved in nonsense-mediated decay (NMD) of mRNAs containing premature stop codons by associating with the nuclear exon junction complex (EJC) and serving as link between the EJC core and NMD machinery. Recruits UPF2 at the cytoplasmic side of the nuclear envelope and the subsequent formation of an UPF1-UPF2-UPF3 surveillance complex (including UPF1 bound to release factors at the stalled ribosome) is believed to activate NMD. However, UPF3A is shown to be only marginally active in NMD as compared to UPF3B. Binds spliced mRNA upstream of exon-exon junctions. In vitro, weakly stimulates translation.
Regulator of nonsense transcripts 3B (UPF3B, UniProt Q9BZI7). Involved in nonsense-mediated decay (NMD) of mRNAs containing premature stop codons by associating with the nuclear exon junction complex (EJC) and serving as link between the EJC core and NMD machinery. Recruits UPF2 at the cytoplasmic side of the nuclear envelope and the subsequent formation of an UPF1-UPF2-UPF3 surveillance complex (including UPF1 bound to release factors at the stalled ribosome) is believed to activate NMD. In cooperation with UPF2 stimulates both ATPase and RNA helicase activities of UPF1. Binds spliced mRNA upstream of exon-exon junctions. In vitro, stimulates translation; the function is independent of association with UPF2 and components of the EJC core.

Enzyme or complex: Postsplicing complex